Curated chemical-gene interactions, Comparative Toxicogenomics Database
Organism: Mus musculus

Interactions in context:
- the compound analog inhibits the reaction [[Dietary Fats co-treated with Streptozocin] results in increased expression of ACTA2 mRNA] (PMID 29988851)
- the compound analog inhibits the reaction [LEPR gene mutant form results in increased expression of ACTA2 mRNA] (PMID 29988851)
- the compound analog inhibits the reaction [[Dietary Fats co-treated with Streptozocin] results in decreased expression of and results in decreased secretion of ADIPOQ protein] (PMID 29988851)
- the compound analog inhibits the reaction [LEPR gene mutant form results in decreased expression of and results in decreased secretion of ADIPOQ protein] (PMID 29988851)
- the compound analog inhibits the reaction [[Dietary Fats co-treated with Streptozocin] results in decreased activity of CAT protein] (PMID 29988851)
- the compound analog inhibits the reaction [LEPR gene mutant form results in decreased activity of CAT protein] (PMID 29988851)
- the compound analog inhibits the reaction [[Dietary Fats co-treated with Streptozocin] results in increased expression of CCL2 mRNA] (PMID 29988851)
- the compound analog inhibits the reaction [LEPR gene mutant form results in increased expression of CCL2 mRNA] (PMID 29988851)
- the compound analog inhibits the reaction [[Dietary Fats co-treated with Streptozocin] results in increased expression of COL1A1 mRNA] (PMID 29988851)
- the compound analog inhibits the reaction [LEPR gene mutant form results in increased expression of COL1A1 mRNA] (PMID 29988851)
- the compound analog inhibits the reaction [[Dietary Fats co-treated with Streptozocin] results in decreased expression of CPT1A mRNA] (PMID 29988851)
- the compound analog inhibits the reaction [LEPR gene mutant form results in decreased expression of CPT1A mRNA] (PMID 29988851)
- the compound analog inhibits the reaction [[Dietary Fats co-treated with Streptozocin] results in increased expression of FASN mRNA] (PMID 29988851)
- the compound analog inhibits the reaction [LEPR gene mutant form results in increased expression of FASN mRNA] (PMID 29988851)
- the compound analog promotes the reaction [[Dietary Fats co-treated with Streptozocin] results in increased expression of and results in increased secretion of FGF21 protein] (PMID 29988851)
- the compound analog promotes the reaction [LEPR gene mutant form results in increased expression of and results in increased secretion of FGF21 protein] (PMID 29988851)
- the compound analog binds to and results in increased activity of GCGR protein (PMID 29988851)
- the compound analog binds to and results in increased activity of GLP1R protein (PMID 29988851)
- the compound analog inhibits the reaction [[Dietary Fats co-treated with Streptozocin] results in increased expression of and results in increased secretion of IL6 protein] (PMID 29988851)
- the compound analog inhibits the reaction [LEPR gene mutant form results in increased expression of and results in increased secretion of IL6 protein] (PMID 29988851)
- the compound analog inhibits the reaction [[Dietary Fats co-treated with Streptozocin] results in increased expression of and results in increased secretion of INS1 protein] (PMID 29988851)
- the compound analog inhibits the reaction [LEPR gene mutant form results in increased expression of and results in increased secretion of INS1 protein] (PMID 29988851)
- the compound analog inhibits the reaction [[Dietary Fats co-treated with Streptozocin] results in increased expression of and results in increased secretion of LEP protein] (PMID 29988851)
- the compound analog inhibits the reaction [LEPR gene mutant form results in increased expression of and results in increased secretion of LEP protein] (PMID 29988851)
- the compound analog inhibits the reaction [LEPR gene mutant form results in decreased expression of PPARA mRNA] (PMID 29988851)
- the compound analog inhibits the reaction [LEPR gene mutant form results in decreased oxidation of and results in decreased metabolism of Fatty Acids] (PMID 29988851)
- the compound analog inhibits the reaction [LEPR gene mutant form results in increased abundance of Cholesterol] (PMID 29988851)
- the compound analog inhibits the reaction [LEPR gene mutant form results in increased abundance of Creatinine] (PMID 29988851)
- the compound analog inhibits the reaction [LEPR gene mutant form results in increased abundance of Triglycerides] (PMID 29988851)
- the compound analog inhibits the reaction [LEPR gene mutant form results in increased abundance of Urea] (PMID 29988851)
- the compound analog inhibits the reaction [LEPR gene mutant form results in increased expression of and results in increased secretion of TNF protein] (PMID 29988851)
- the compound analog inhibits the reaction [LEPR gene mutant form results in increased expression of MMP9 mRNA] (PMID 29988851)
- the compound analog inhibits the reaction [LEPR gene mutant form results in increased expression of SCD1 mRNA] (PMID 29988851)
- the compound analog inhibits the reaction [LEPR gene mutant form results in increased expression of SREBF1 mRNA] (PMID 29988851)
- the compound analog inhibits the reaction [LEPR gene mutant form results in increased expression of TGFB1 mRNA] (PMID 29988851)
- the compound analog inhibits the reaction [LEPR gene mutant form results in increased expression of TNF mRNA] (PMID 29988851)
- the compound analog inhibits the reaction [LEPR gene mutant form results in increased oxidation of Lipids] (PMID 29988851)
- the compound analog inhibits the reaction [[LEPR gene mutant form results in increased oxidation of Lipids] which results in increased abundance of Thiobarbituric Acid Reactive Substances] (PMID 29988851)
- the compound analog inhibits the reaction [[Dietary Fats co-treated with Streptozocin] results in increased expression of MMP9 mRNA] (PMID 29988851)
- the compound analog inhibits the reaction [[Dietary Fats co-treated with Streptozocin] results in decreased expression of PPARA mRNA] (PMID 29988851)
- the compound analog inhibits the reaction [[Dietary Fats co-treated with Streptozocin] results in increased expression of SCD1 mRNA] (PMID 29988851)
- the compound analog inhibits the reaction [[Dietary Fats co-treated with Streptozocin] results in increased expression of SREBF1 mRNA] (PMID 29988851)
- the compound analog inhibits the reaction [[Dietary Fats co-treated with Streptozocin] results in increased expression of TGFB1 mRNA] (PMID 29988851)
- the compound analog inhibits the reaction [[Dietary Fats co-treated with Streptozocin] results in increased expression of and results in increased secretion of TNF protein] (PMID 29988851)
- the compound analog inhibits the reaction [[Dietary Fats co-treated with Streptozocin] results in increased expression of TNF mRNA] (PMID 29988851)

Effects on cell and tissue processes:
- the compound analog inhibits the reaction [[Dietary Fats co-treated with Streptozocin] results in decreased cholesterol homeostasis], in Plasma (PMID 29988851)
- the compound analog inhibits the reaction [[Dietary Fats co-treated with Streptozocin] results in decreased cholesterol homeostasis], in Kidney (PMID 29988851)
- the compound analog inhibits the reaction [[[Dietary Fats co-treated with Streptozocin] results in decreased cholesterol homeostasis] which results in increased abundance of Cholesterol], in Plasma (PMID 29988851)
- the compound analog inhibits the reaction [[[Dietary Fats co-treated with Streptozocin] results in decreased cholesterol homeostasis] which results in increased abundance of Cholesterol], in Kidney (PMID 29988851)
- the compound analog inhibits the reaction [Dietary Fats results in decreased cholesterol homeostasis], in Kidney (PMID 29988851)
- the compound analog inhibits the reaction [[Dietary Fats results in decreased cholesterol homeostasis] which results in increased abundance of Cholesterol], in Kidney (PMID 29988851)
- the compound analog inhibits the reaction [[Dietary Fats co-treated with Streptozocin] results in decreased creatinine metabolic process], in Plasma (PMID 29988851)
- the compound analog inhibits the reaction [[[Dietary Fats co-treated with Streptozocin] results in decreased creatinine metabolic process] which results in increased abundance of Creatinine], in Plasma (PMID 29988851)
- the compound analog inhibits the reaction [Dietary Fats results in decreased creatinine metabolic process], in Plasma (PMID 29988851)
- the compound analog inhibits the reaction [[Dietary Fats results in decreased creatinine metabolic process] which results in increased abundance of Creatinine], in Plasma (PMID 29988851)
- [Dichlorodiphenyl Dichloroethylene affects glucagon secretion] which results in decreased secretion of the compound, in Pancreas, Cell Line, Tumor (PMID 36613676)
- [Glucose affects glucagon secretion] which results in decreased secretion of the compound, in Pancreas, Cell Line, Tumor (PMID 36613676)
- [[Glucose co-treated with perfluorooctanoic acid] affects glucagon secretion] which results in increased secretion of the compound, in Pancreas, Cell Line, Tumor (PMID 36613676)
- [perfluorooctanoic acid affects glucagon secretion] which results in decreased secretion of the compound, in Pancreas, Cell Line, Tumor (PMID 36613676)
- [Triclosan affects glucagon secretion] which results in decreased secretion of the compound, in Pancreas, Cell Line, Tumor (PMID 36613676)
- [triphenyl phosphate affects glucagon secretion] which results in decreased secretion of the compound, in Pancreas, Cell Line, Tumor (PMID 36613676)
- [the compound results in increased gluconeogenesis] which results in increased chemical synthesis of Glucose, in Hepatocytes (PMID 33844015)
- [perfluorooctane sulfonic acid promotes the reaction [[the compound results in increased gluconeogenesis] which results in increased chemical synthesis of Glucose]] which affects glucose homeostasis, in Hepatocytes (PMID 33844015)
- the compound analog inhibits the reaction [[Dietary Fats co-treated with Streptozocin] results in increased lipid oxidation], in Kidney (PMID 29988851)
- the compound analog inhibits the reaction [[[Dietary Fats co-treated with Streptozocin] results in increased lipid oxidation] which results in increased abundance of Thiobarbituric Acid Reactive Substances], in Kidney (PMID 29988851)
- the compound analog inhibits the reaction [[Dietary Fats co-treated with Streptozocin] results in increased negative regulation of fatty acid beta-oxidation], in Kidney (PMID 29988851)
- the compound analog inhibits the reaction [[Dietary Fats co-treated with Streptozocin] results in increased negative regulation of superoxide dismutase activity], in Kidney (PMID 29988851)
- the compound analog inhibits the reaction [LEPR gene mutant form results in increased negative regulation of superoxide dismutase activity], in Kidney (PMID 29988851)
- the compound analog inhibits the reaction [[Dietary Fats co-treated with Streptozocin] results in increased positive regulation of organ growth], in Kidney (PMID 29988851)
- the compound analog inhibits the reaction [Dietary Fats results in increased positive regulation of organ growth], in Kidney (PMID 29988851)
- the compound analog inhibits the reaction [LEPR gene mutant form results in increased positive regulation of organ growth], in Kidney (PMID 29988851)
- the compound analog inhibits the reaction [[Dietary Fats co-treated with Streptozocin] results in decreased triglyceride homeostasis], in Plasma (PMID 29988851)
- the compound analog inhibits the reaction [[Dietary Fats co-treated with Streptozocin] results in decreased triglyceride homeostasis], in Kidney (PMID 29988851)
- the compound analog inhibits the reaction [[[Dietary Fats co-treated with Streptozocin] results in decreased triglyceride homeostasis] which results in increased abundance of Triglycerides], in Plasma (PMID 29988851)
- the compound analog inhibits the reaction [[[Dietary Fats co-treated with Streptozocin] results in decreased triglyceride homeostasis] which results in increased abundance of Triglycerides], in Kidney (PMID 29988851)
- the compound analog inhibits the reaction [Dietary Fats results in decreased triglyceride homeostasis], in Kidney (PMID 29988851)
- the compound analog inhibits the reaction [[Dietary Fats results in decreased triglyceride homeostasis] which results in increased abundance of Triglycerides], in Kidney (PMID 29988851)
- the compound analog inhibits the reaction [[Dietary Fats co-treated with Streptozocin] results in decreased urate metabolic process], in Plasma (PMID 29988851)
- the compound analog inhibits the reaction [[[Dietary Fats co-treated with Streptozocin] results in decreased urate metabolic process] which results in increased abundance of Urea], in Plasma (PMID 29988851)
- the compound analog inhibits the reaction [Dietary Fats results in decreased urate metabolic process], in Plasma (PMID 29988851)
- the compound analog inhibits the reaction [[Dietary Fats results in decreased urate metabolic process] which results in increased abundance of Urea], in Plasma (PMID 29988851)

Compound: Glucagon (MeSH D005934)
